Tryptophan metabolism - Homo sapiens (human)
KEGG pathway hsa00380
Organism: Homo sapiens (human) (Eukaryotes > Animals > Mammals > Primates)
Class: Metabolism > Amino acid metabolism

[Tryptophan metabolism, tryptophan => kynurenine => 2-aminomuconate (module M00038, complete in this genome)]
Step 1: L-Tryptophan => L-Formylkynurenine. L-Tryptophan + Oxygen <=> L-Formylkynurenine (R00678, EC 1.13.11.11, 1.13.11.52). Catalysed by tryptophan 2,3-dioxygenase: TDO2 (6999); indoleamine 2,3-dioxygenase: IDO2 (169355), IDO1 (3620).
Step 2: L-Formylkynurenine => L-Kynurenine. L-Formylkynurenine + H2O <=> Formate + L-Kynurenine (R01959, EC 3.5.1.9). Catalysed by arylformamidase: AFMID (125061).
Step 3: L-Kynurenine => 3-Hydroxy-L-kynurenine. L-Kynurenine + Oxygen + NADPH + H+ <=> 3-Hydroxy-L-kynurenine + NADP+ + H2O (R01960, EC 1.14.13.9). Catalysed by kynurenine 3-monooxygenase: KMO (8564).
Step 4: 3-Hydroxy-L-kynurenine => 3-Hydroxyanthranilate. 3-Hydroxy-L-kynurenine + H2O <=> 3-Hydroxyanthranilate + L-Alanine (R02668, EC 3.7.1.3). Catalysed by kynureninase: KYNU (8942).
Step 5: 3-Hydroxyanthranilate => 2-Amino-3-carboxymuconate semialdehyde. 3-Hydroxyanthranilate + Oxygen <=> 2-Amino-3-carboxymuconate semialdehyde (R02665, EC 1.13.11.6). Catalysed by 3-hydroxyanthranilate 3,4-dioxygenase: HAAO (23498).
Step 6: 2-Amino-3-carboxymuconate semialdehyde => 2-Aminomuconate semialdehyde. 2-Amino-3-carboxymuconate semialdehyde <=> 2-Aminomuconate semialdehyde + CO2 (R04323, EC 4.1.1.45). Catalysed by aminocarboxymuconate-semialdehyde decarboxylase: ACMSD (130013).
Step 7: 2-Aminomuconate semialdehyde => 2-Aminomuconate. 2-Aminomuconate semialdehyde + NAD+ + H2O <=> 2-Aminomuconate + H+ + NADH (R03889, EC 1.2.1.32). Catalysed by aminomuconate-semialdehyde dehydrogenase: ALDH8A1 (64577).

[Melatonin biosynthesis, animals, tryptophan => serotonin => melatonin (module M00037, complete in this genome)]
Step 1: L-Tryptophan => 5-Hydroxy-L-tryptophan. Tetrahydrobiopterin + L-Tryptophan + Oxygen <=> 5-Hydroxy-L-tryptophan + Dihydrobiopterin + H2O (R01814, EC 1.14.16.4). Catalysed by tryptophan 5-monooxygenase: TPH2 (121278), TPH1 (7166).
Step 2: 5-Hydroxy-L-tryptophan => Serotonin. 5-Hydroxy-L-tryptophan <=> Serotonin + CO2 (R02701, EC 4.1.1.28). Catalysed by aromatic-L-amino-acid/L-tryptophan decarboxylase: DDC (1644).
Step 3: Serotonin => N-Acetylserotonin. Acetyl-CoA + Serotonin <=> CoA + N-Acetylserotonin (R02911, EC 2.3.1.87). Catalysed by arylalkylamine N-acetyltransferase: AANAT (15).
Step 4: N-Acetylserotonin => Melatonin. S-Adenosyl-L-methionine + N-Acetylserotonin <=> S-Adenosyl-L-homocysteine + Melatonin (R03130, EC 2.1.1.4). Catalysed by acetylserotonin O-methyltransferase: ASMT (438).

[Further reactions]
* L-Tryptophan => Tryptamine. L-Tryptophan <=> Tryptamine + CO2 (R00685, EC 4.1.1.105, 4.1.1.28). Catalysed by aromatic-L-amino-acid/L-tryptophan decarboxylase: DDC.
* 3-Hydroxyanthranilate => Cinnavalininate. 2 3-Hydroxyanthranilate + 4 Oxygen <=> Cinnavalininate + 2 Superoxide + 2 Hydrogen peroxide + 2 H+ (R02670, EC 1.11.1.6). Catalysed by catalase: CAT (847).
* Indole-3-acetaldehyde => Indole-3-acetate. Indole-3-acetaldehyde + NAD+ + H2O <=> Indole-3-acetate + NADH + H+ (R02678, EC 1.2.1.3). Catalysed by aldehyde dehydrogenase (NAD+): ALDH2 (217), ALDH1B1 (219), ALDH3A2 (224); aldehyde dehydrogenase family 9 member A1: ALDH9A1 (223); aldehyde dehydrogenase family 7 member A1: ALDH7A1 (501).
* L-Tryptophan => Indolepyruvate. L-Tryptophan + H2O + Oxygen <=> Indolepyruvate + Ammonia + Hydrogen peroxide (R00677, EC 1.4.3.2). Catalysed by L-amino-acid oxidase: IL4I1 (259307).
* L-Formylkynurenine => Formylanthranilate. L-Formylkynurenine + H2O <=> Formylanthranilate + L-Alanine (R03936, EC 3.7.1.3). Catalysed by kynureninase: KYNU.
* Formylanthranilate => Anthranilate. Formylanthranilate + H2O <=> Formate + Anthranilate (R00988, EC 3.5.1.9). Catalysed by arylformamidase: AFMID.
* L-Kynurenine => Anthranilate. L-Kynurenine + H2O <=> Anthranilate + L-Alanine (R00987, EC 3.7.1.3). Catalysed by kynureninase: KYNU.
* L-Kynurenine => 4-(2-Aminophenyl)-2,4-dioxobutanoate. L-Kynurenine + 2-Oxoglutarate <=> 4-(2-Aminophenyl)-2,4-dioxobutanoate + L-Glutamate (R01956, EC 2.6.1.7). Catalysed by kynurenine---oxoglutarate transaminase / cysteine-S-conjugate beta-lyase / glutamine---phenylpyruvate transaminase: KYAT3 (56267), KYAT1 (883); kynurenine/2-aminoadipate aminotransferase: AADAT (51166).
* 3-Hydroxy-L-kynurenine => 4-(2-Amino-3-hydroxyphenyl)-2,4-dioxobutanoate. 3-Hydroxy-L-kynurenine + 2-Oxoglutarate <=> 4-(2-Amino-3-hydroxyphenyl)-2,4-dioxobutanoate + L-Glutamate (R04171, EC 2.6.1.7). Catalysed by kynurenine---oxoglutarate transaminase / cysteine-S-conjugate beta-lyase / glutamine---phenylpyruvate transaminase: KYAT3, KYAT1; kynurenine/2-aminoadipate aminotransferase: AADAT.
* 3-Hydroxykynurenamine => 4,8-Dihydroxyquinoline. 3-Hydroxykynurenamine + Oxygen <=> 4,8-Dihydroxyquinoline + Ammonia + Hydrogen peroxide (R04907, EC 1.4.3.4). Catalysed by monoamine oxidase: MAOA (4128), MAOB (4129).
* 2-Oxoadipate => Glutaryl-CoA. 2-Oxoadipate + CoA + NAD+ <=> Glutaryl-CoA + CO2 + NADH + H+ (R01933, EC 1.2.1.-). Catalysed by dihydrolipoyl dehydrogenase: DLD (1738); 2-oxoglutarate dehydrogenase E2 component (dihydrolipoamide succinyltransferase): DLST (1743); 2-oxoadipate dehydrogenase E1 component: DHTKD1 (55526).
* Glutaryl-CoA => Crotonoyl-CoA. Glutaryl-CoA + Electron-transferring flavoprotein <=> Crotonoyl-CoA + Reduced electron-transferring flavoprotein + CO2 (R02488, EC 1.3.8.6). Catalysed by glutaryl-CoA dehydrogenase: GCDH (2639).
* Crotonoyl-CoA => (S)-3-Hydroxybutanoyl-CoA. (S)-3-Hydroxybutanoyl-CoA <=> Crotonoyl-CoA + H2O (R03026, EC 4.2.1.17). Catalysed by enoyl-CoA hydratase: ECHS1 (1892); enoyl-CoA hydratase / 3-hydroxyacyl-CoA dehydrogenase / 3,2-trans-enoyl-CoA isomerase: EHHADH (1962); enoyl-CoA hydratase / long-chain 3-hydroxyacyl-CoA dehydrogenase: HADHA (3030).
* (S)-3-Hydroxybutanoyl-CoA => Acetoacetyl-CoA. (S)-3-Hydroxybutanoyl-CoA + NAD+ <=> Acetoacetyl-CoA + NADH + H+ (R01975, EC 1.1.1.35). Catalysed by 3-hydroxyacyl-CoA dehydrogenase: HADH (3033); enoyl-CoA hydratase / 3-hydroxyacyl-CoA dehydrogenase / 3,2-trans-enoyl-CoA isomerase: EHHADH.
* Acetoacetyl-CoA => Acetyl-CoA. 2 Acetyl-CoA <=> CoA + Acetoacetyl-CoA (R00238, EC 2.3.1.9). Catalysed by acetyl-CoA C-acetyltransferase: ACAT1 (38), ACAT2 (39).
* 5-Hydroxy-L-tryptophan => 5-Hydroxy-N-formylkynurenine. 5-Hydroxy-L-tryptophan + Oxygen <=> 5-Hydroxy-N-formylkynurenine (R02702, EC 1.13.11.52). Catalysed by indoleamine 2,3-dioxygenase: IDO2, IDO1.
* 5-Hydroxy-N-formylkynurenine => 5-Hydroxykynurenine. 5-Hydroxy-N-formylkynurenine + H2O <=> 5-Hydroxykynurenine + Formate (R04911, EC 3.5.1.9). Catalysed by arylformamidase: AFMID.
* 5-Hydroxykynurenine => 5-Hydroxykynurenamine. 5-Hydroxykynurenamine + CO2 <=> 5-Hydroxykynurenine (R04909, EC 4.1.1.28). Catalysed by aromatic-L-amino-acid/L-tryptophan decarboxylase: DDC.
* 5-Hydroxykynurenamine => 4,6-Dihydroxyquinoline. 5-Hydroxykynurenamine + H2O + Oxygen <=> 4,6-Dihydroxyquinoline + Ammonia + Hydrogen peroxide + H2O (R04908, EC 1.4.3.4). Catalysed by monoamine oxidase: MAOA, MAOB.
* Serotonin => 5-Hydroxyindoleacetaldehyde. Serotonin + H2O + Oxygen <=> 5-Hydroxyindoleacetaldehyde + Ammonia + Hydrogen peroxide (R02908, EC 1.4.3.4). Catalysed by monoamine oxidase: MAOA, MAOB.
* 5-Hydroxyindoleacetaldehyde => 5-Hydroxyindoleacetate. 5-Hydroxyindoleacetaldehyde + NAD+ + H2O <=> 5-Hydroxyindoleacetate + H+ + NADH (R04903, EC 1.2.1.3). Catalysed by aldehyde dehydrogenase (NAD+): ALDH2, ALDH1B1, ALDH3A2; aldehyde dehydrogenase family 9 member A1: ALDH9A1; aldehyde dehydrogenase family 7 member A1: ALDH7A1.
* 5-Hydroxyindoleacetate => 5-Methoxyindoleacetate. S-Adenosyl-L-methionine + 5-Hydroxyindoleacetate <=> S-Adenosyl-L-homocysteine + 5-Methoxyindoleacetate (R04905, EC 2.1.1.4). Catalysed by acetylserotonin O-methyltransferase: ASMT.
* 5-Hydroxyindoleacetaldehyde => 5-Hydroxyindoleacetate. 5-Hydroxyindoleacetaldehyde + Oxygen + H2O <=> 5-Hydroxyindoleacetate + Hydrogen peroxide (R04904, EC 1.2.3.1). Catalysed by aldehyde oxidase: AOX1 (316).
* Serotonin => Formyl-5-hydroxykynurenamine. Serotonin + Oxygen <=> Formyl-5-hydroxykynurenamine (R02909, EC 1.13.11.52). Catalysed by indoleamine 2,3-dioxygenase: IDO2, IDO1.
* Serotonin => N-Methylserotonin. S-Adenosyl-L-methionine + Serotonin <=> S-Adenosyl-L-homocysteine + N-Methylserotonin (R02910, EC 2.1.1.49). Catalysed by methyltransferase: INMT (11185).
* Melatonin => Formyl-N-acetyl-5-methoxykynurenamine. Melatonin + Oxygen <=> Formyl-N-acetyl-5-methoxykynurenamine (R03628, EC 1.13.11.52). Catalysed by indoleamine 2,3-dioxygenase: IDO2, IDO1.
* Melatonin => 6-Hydroxymelatonin. Melatonin + [Reduced NADPH---hemoprotein reductase] + Oxygen <=> 6-Hydroxymelatonin + [Oxidized NADPH---hemoprotein reductase] + H2O (R03629, EC 1.14.14.1). Catalysed by cytochrome P450 family 1 subfamily A1: CYP1A1 (1543); cytochrome P450 family 1 subfamily A2: CYP1A2 (1544); cytochrome P450 family 1 subfamily B1: CYP1B1 (1545).
* Tryptamine => Indole-3-acetaldehyde. Tryptamine + H2O + Oxygen <=> Indole-3-acetaldehyde + Ammonia + Hydrogen peroxide (R02173, EC 1.4.3.22, 1.4.3.4). Catalysed by monoamine oxidase: MAOA, MAOB; diamine oxidase: AOC1 (26).
* Tryptamine => N-Methyltryptamine. S-Adenosyl-L-methionine + Tryptamine <=> S-Adenosyl-L-homocysteine + N-Methyltryptamine (R02174, EC 2.1.1.49). Catalysed by methyltransferase: INMT.

[Compounds on the reference map, across all species]
Acetyl-CoA; L-Tryptophan; Anthranilate; 2-Oxoadipate; L-Kynurenine; Indolepyruvate; Acetoacetyl-CoA; Tryptamine; Indole; Glutaryl-CoA; 3-Hydroxyanthranilate; Indole-3-acetaldehyde; 5-Hydroxy-L-tryptophan; Serotonin; Crotonoyl-CoA; Indole-3-acetate; Indole-3-ethanol; N-Acetylserotonin; 7,8-Dihydroxykynurenate; (S)-3-Hydroxybutanoyl-CoA; 7,8-Dihydro-7,8-dihydroxykynurenate; 4-(2-Aminophenyl)-2,4-dioxobutanoate; Melatonin; 4-Hydroxy-2-quinolinecarboxylic acid; 2-Aminophenol; 2-Aminophenoxazin-3-one; N-Acetylisatin; 2-Aminomuconate; N-Acetylindoxyl; Xanthurenic acid; (Indol-3-yl)acetamide; L-Formylkynurenine; 2,3-Dihydroxyindole; Indole-3-acetaldehyde oxime; 3-Indoleacetonitrile; 3-Hydroxy-L-kynurenine; (Indol-3-yl)glycolaldehyde; gamma-Oxalocrotonate; 2-Formylaminobenzaldehyde; Quinolinate; 2-Aminomuconate semialdehyde; 2-Amino-3-carboxymuconate semialdehyde; 5-Hydroxyindoleacetaldehyde; 5-Hydroxyindoleacetate; 3-Hydroxykynurenamine; 4,8-Dihydroxyquinoline; 5-Hydroxykynurenamine; 4,6-Dihydroxyquinoline; Cinnavalininate; 5-(3'-Carboxy-3'-oxopropenyl)-4,6-dihydroxypicolinate; Formyl-N-acetyl-5-methoxykynurenamine; 6-Hydroxymelatonin; 3-Methylindolepyruvate; 4-(2-Amino-3-hydroxyphenyl)-2,4-dioxobutanoate; 5-Hydroxyindolepyruvate; Formyl-5-hydroxykynurenamine; 5-Hydroxy-N-formylkynurenine; 5-Hydroxykynurenine; 4-(2-Amino-5-hydroxyphenyl)-2,4-dioxobutanoate; Formylanthranilate; 5-(2'-Formylethyl)-4,6-dihydroxypicolinate; 5-(2'-Carboxyethyl)-4,6-dihydroxypicolinate; 5-(3'-Carboxy-3'-oxopropyl)-4,6-dihydroxypicolinate; Indoxyl; 5-Methoxytryptamine; 5-Methoxyindoleacetate; 6-Hydroxykynurenate; 8-Methoxykynurenate; 3-Methoxyanthranilate; 5-Hydroxyindoleacetylglycine; 3-Methyldioxyindole; 2-Formaminobenzoylacetate; Glucobrassicin; N-Methylserotonin; N-Methyltryptamine; Skatole; Picolinic acid; Indolylmethylthiohydroximate; Indolylmethyl-desulfoglucosinolate; S-(Indolylmethylthiohydroximoyl)-L-cysteine; N-Hydroxyl-tryptamine; (R)-(Indol-3-yl)lactate; 2-Oxoindole-3-acetate; Didemethylasterriquinone D

[Modules complete in this genome]
* Melatonin biosynthesis, animals, tryptophan => serotonin => melatonin (M00037)
* Tryptophan metabolism, tryptophan => kynurenine => 2-aminomuconate (M00038)
* NAD biosynthesis, tryptophan => quinolinate => NAD (M00912)

[Network elements]
* Serotonin metabolism (N01551): Trp -- TPH1/2 >> DDC -> Serotonin -- MAO -> 5-HIAL
* NAD biosynthesis (N01723): Trp -- (TDO2,IDO1/2) >> AFMID -> Kyn -- KMO >> KYNU >> HAAO >> QPRT >> NMNAT >> NADSYN1 -> NAD+

[Drugs]
* Phenelzine sulfate (USP); Tranylcypromine sulfate (USP); Safrazine hydrochloride (JAN); Toloxatone (INN); Brofaromine (INN); Moclobemide (USAN/INN); Befloxatone (INN); Iproniazid (INN); Isocarboxazid (INN); Clorgiline (INN); Caroxazone (USAN/INN); Nialamide (INN); Iproclozide (INN); Iproniazid phosphate; Phenelzine (BAN); Pirlindole (INN); Pirlindole hydrochloride; Tranylcypromine (INN); Telotristat (USAN/INN); Telotristat etiprate (USAN); Indoximod (USAN/INN); Epacadostat (JAN/USAN/INN); Navoximod (USAN/INN); Rodatristat (USAN); Rodatristat ethyl (USAN); Linrodostat (USAN/INN); Linrodostat mesylate (USAN); Eladocagene exuparvovec (USAN/INN)

[Related pathways]
* Glycolysis / Gluconeogenesis; Phenylalanine, tyrosine and tryptophan biosynthesis; Nicotinate and nicotinamide metabolism

[References]
* Woodward AW and Bartel B. Auxin: regulation, action, and interaction. Ann Bot 95:707-35 (2005) doi:10.1093/aob/mci083
